Pathway figure: RFWD3‐mediated pro‐tumor immunity
Paper: Smohaze‐Upregulated RFWD3 Competes with TRIM24 to Stabilize TREX1 and Reduce Cytosolic dsDNA in Non‐Small Cell Lung Cancer. Xue‐Yan Shi, et al. Adv Sci (Weinh). 2025 Dec;12(48). PMC12752551, F9
Automatic matches of the figure's words to Homo sapiens gene names (unchecked): CGAS, AIR, IRF3, TRIM24, AHR, TREX1, RFWD3
Automatic matches of the figure's words to Mus musculus gene names (unchecked): Cgas, Irf3, Trim24, Ahr, Trex1c, Trex1, Rfwd3

Caption: Schematic illustration of RFWD3‐mediated pro‐tumor immunity. (Left) In lung epithelial cells exposed to clean air, TREX1 undergoes TRIM24‐mediated proteasomal degradation, leading to accumulation of dsDNA, activation of cGAS‐STING signaling, and production of IFN‐I, such as IFNβ. (Middle) Tobacco and PM2.5 induce upregulation of RFWD3 via the BaP‐AhR pathway, resulting in stabilization of TREX1, inactivation of cGAS‐STING signaling, upregulation of PD‐L1,[ 37 ] and an immunosuppressive tumor microenvironment. (Right) Inhibition of RFWD3 restores TREX1 degradation, dsDNA accumulation, cGAS‐STING activation, and IFN production. Combined use of RFWD3 inhibition and ICI exerts synergistic therapeutic efficacy. Created with BioRender.com
